Tenapanor hydrochloride (JAN/USAN)
KEGG drug D11653
Also called: Ibsrela (TN); Phozevel (TN); Xphozah (TN)

## Properties
  Formula: C50H66Cl4N8O10S2. 2HCl
  Exact mass: 1214.2631
  Mol weight: 1217.97

## Efficacy
  Constipation-related diseases agent, Sodium/hydrogen exchanger 3 inhibitor

## Diseases
  Irritable bowel syndrome with constipation

## Targets
  SLC9A3 (NHE3)

## Pathways of the targets
  Mineral absorption (hsa04978)

## Metabolism
  Enzyme: CYP3A4, CYP3A5

## Class
  Metabolizing enzyme substrate
  DG01633  CYP3A/CYP3A4 substrate
  DG02913  CYP3A4 substrate
  DG02925  CYP3A5 substrate

## Classification
  Anatomical Therapeutic Chemical (ATC) classification > A ALIMENTARY TRACT AND METABOLISM > A06 DRUGS FOR CONSTIPATION > A06A DRUGS FOR CONSTIPATION > A06AX Other drugs for constipation > A06AX08 Tenapanor
  USP drug classification > Gastrointestinal Agents > Anti-constipation Agents > Tenapanor
  Therapeutic category of drugs in Japan > 2  Agents affecting individual organs > 21  Cardiovascular agents > 219  Miscellaneous > 2190  Miscellaneous
  Drug groups > Metabolizing enzyme substrate > DG01633  CYP3A/CYP3A4 substrate > DG02913  CYP3A4 substrate > DG03072  Tenapanor
  Drug groups > Metabolizing enzyme substrate > DG02925  CYP3A5 substrate > DG03072  Tenapanor
  Target-based classification of drugs > Transporters > Solute carrier family > SLC9 > SLC9A3 (NHE3)
  New drug approvals in the USA [br08319.html] > New molecular entities and new therapeutic biological products
  New drug approvals in Japan [br08318.html] > Drugs with new active ingredients
  New drug approvals in the USA, Europe and Japan [br08328.html] > Approval dates by FDA, EMA and PMDA
  Drug metabolizing enzymes and transporters [br08309.html] > Drug metabolizing enzymes

## Comment
  Treatment of constipation-related diseases, diseases of sodium and fluid overload
  Therapeutic category: 2190
  ATC code: A06AX08
  Chemical structure group: DG03072
  Product (DG03072): D11653<JP/US>

## Cross-references
  CAS: 1234365-97-9
  PubChem: 405226520
